Functional roles, each with the reactions it catalyses.

Bis(5'-nucleosyl)-tetraphosphatase (asymmetrical) (EC 3.6.1.17)
  rxn00714: H2O + UppppU => UTP + 2 H+ + UMP
Uridylate kinase (EC 2.7.4.-)
  rxn00119: ATP + UMP <=> ADP + UDP
  rxn01517: ATP + dUMP <=> ADP + dUDP
Glycerophosphoryl diester phosphodiesterase (EC 3.1.4.46)
  rxn00758: H2O + Glycerophosphocholine => H+ + Glycerol-3-phosphate + Choline
  rxn01073: H2O + Glycerophosphoethanolamine => H+ + Glycerol-3-phosphate + Aminoethanol
  rxn08669: H2O + Glycerophosphoglycerol => H+ + Glycerol-3-phosphate + Glycerol
SSU ribosomal protein S2p (SAe)
  rxn13782: (nothing) <=> Protein biosynthesis

The SEED subsystem above is CBSS-176299.4.peg.1996.
Class: Clustering-based subsystems